Relations of Homo sapiens 12-Oxo-20-carboxy-leukotriene B4 in Recon X, through Pathway Commons
The pairs below are inferred automatically from reactions and complexes. Any citations are for those, not for the pair itself.

12-Oxo-20-carboxy-leukotriene B4 is produced from 12-Oxo-20-trihydroxy-leukotriene B4 [PMID 9799565, 9862787, 11368003]; 12-oxo-10,11-dihydro-20-COOH-LTB4 [PMID 8244977, 9862787].
12-Oxo-20-carboxy-leukotriene B4 is used to produce 12-Oxo-20-trihydroxy-leukotriene B4 [PMID 9799565, 9862787, 11368003]; 12-oxo-10,11-dihydro-20-COOH-LTB4 [PMID 8244977, 9862787].